Organism: not recorded

Reactions catalysed
Guanosine triphosphate + Oxalacetic acid <=> Guanosine diphosphate + Phosphoenolpyruvic acid + Carbon dioxide

Enzyme or complex: Phosphoenolpyruvate carboxylase (Phosphoenolpyruvate carboxykinase 1 (Soluble), pck1, UniProt Q7T3G9)